MNXR158945: Hyocholic acid transport via sodium cotransport

Reaction: Hyocholic acid [side 1] + 2 Na(+) [side 1] = Hyocholic acid [side 2] + 2 Na(+) [side 2]
Mass and charge balanced. Transport between compartments.

The same reaction in each source database:
- BiGG HYOCHOLt2 (Hyocholic acid transport via sodium cotransport): 2 Sodium [cytosol] + Hyocholic acid; gamma-Muricholate [cytosol] = 2 Sodium [extracellular] + Hyocholic acid; gamma-Muricholate [extracellular]
